KRT26: pathway-derived functional interactions
Reactome functional interaction network. Organism: Homo sapiens.

KRT26 is functionally linked, without direction, to [same complex, shared input] KRT1, KRT2, KRT3, KRT4, KRT5, KRT6A, KRT6B, KRT6C, KRT7, KRT71, KRT72, KRT73, KRT74, KRT75, KRT76, KRT77, KRT78, KRT79, KRT8, KRT80, KRT81, KRT82, KRT83, KRT84, KRT85, KRT86.